cysteine-glutathione disulfide
Mus musculus, Comparative Toxicogenomics Database, MeSH C031586

Effects on cell and tissue processes:
- [Arsenic affects peptide metabolic process] which results in decreased abundance of cysteine-glutathione disulfide, in Serum (PMID 37888683)
- GW 4064 inhibits the reaction [[Arsenic affects peptide metabolic process] which results in decreased abundance of cysteine-glutathione disulfide], in Serum (PMID 37888683)
